Enolase 2 (ENO2, YHR174W, UniProt P00925); also called 2-phospho-D-glycerate hydro-lyase 2, 2-phosphoglycerate dehydratase 2

Organism: Saccharomyces cerevisiae S288C
EC: 4.2.1.11
Location: Cytoplasm
General function: Involved in magnesium ion binding
Specific function: 2-phospho-D-glycerate = phosphoenolpyruvate + H(2)O

Reactions
2-phospho-D-glyceric acid <=> Phosphoenolpyruvic acid + water

Pathways
Glycolysis / Gluconeogenesis (ec00010); Methane metabolism (ec00680)

Metabolites
Phosphoenolpyruvic acid; 2-phospho-D-glyceric acid; water; 2-phospho-d-glycerate

Gene Ontology
Component: phosphopyruvate hydratase complex; macromolecular complex; protein complex
Function: lyase activity; phosphopyruvate hydratase activity; binding; ion binding; cation binding; metal ion binding; magnesium ion binding; carbon-oxygen lyase activity; hydro-lyase activity; catalytic activity
Process: glycolysis; small molecule metabolic process; alcohol metabolic process; monosaccharide metabolic process; hexose metabolic process; glucose metabolic process; glucose catabolic process; metabolic process

References
PMID 6256394, PMID 8091229, PMID 8935650, PMID 7737086, PMID 7895733, PMID 11875433, PMID 14562106, PMID 15665377, PMID 17287358, PMID 18407956